Candidate Homo sapiens genes, from OCR of the figure and alias matching: TLR2, TLR4, AN, TBK1, MAVS, IRF3

Caption: HBV DNA polymerase (Pol) binds to DDX3 to suppress the activation of IRF3 and, although HBV pgRNA activates RIG-I to induce type III IFN via MAVS, TBK1 and IRF3, the binding of HBx to MAVS disrupts the RIG-I signaling pathway. HBcAg can activate TLR2 in Kupffer cells to induce the expression of the anti-inflammatory cytokine IL-10, and HBeAg can suppress TLR2 and TLR4 signaling in PBMC to inhibit the expression of TNF-α. Intracellular HBeAg can also bind to the TIR motif of TLRs to suppress TLR signaling.
Paper: Mechanisms of Hepatitis B Virus Persistence. Kuen-Nan Tsai, et al. Trends Microbiol. ;26(1):33-42. PMC5741523, F1
Pathway figure: Hepatitis B Virus Persistence
